Possible Homo sapiens genes, matched automatically to the figure's text: VWF, MPO, TNF, LPA, FGF23

Caption: Blood biomarkers in patients with calcific aortic valve disease (with examples listed within parentheses) can arise from the diseased valve, appear in blood as a result of flow disturbance from AS, and be released from the myocardium in response to pressure overload from AS (black arrows). Additionally, other sources related to diseased vasculature (eg, atherosclerosis), adipose tissue, liver, and kidney disease—especially in patients with comorbidities—may also contribute to the blood pool of biomarkers (gray arrows). Some of the blood biomarkers can act on the diseased valve to cause further damage (red arrow). After SAVR, due to the resection of diseased leaflets and relief of valve obstruction, all sources of biomarkers can continue to contribute to the blood pool except for the aortic valve and flow disturbance from AS (blue pathway). In contrast to SAVR, similar changes in biomarker sources occur in TAVR except that some biomarkers may still be released from the diseased aortic valve (*) as the valve leaflets were not resected but rather just immobilized by the bioprosthetic valve (purple pathway). In both cases after SAVR and TAVR, the myocardium may still contribute some levels of blood biomarkers (eg, BNP) in certain patients despite relief of valve obstruction (**). AS indicates aortic stenosis; BNP, B‐type natriuretic peptide; CaxP, calcium‐phosphorus product; CBA, conjugated bile acids; eHb, extracellular hemoglobin; FGF‐23, fibroblast growth factor‐23; IL‐1β, interleukin‐1 beta; IL‐6, interleukin‐6; Lp(a), lipoprotein (a); Lp‐PLA2, lipoprotein‐associated phospholipase A2; mCRP, monomeric C‐reactive protein; MPO, myeloperoxidase; oxLDL, oxidized low‐density lipoprotein; SAVR, surgical aortic valve replacement; sST2, soluble form of ST2, a member of the interleukin‐1 receptor family; TAVR, transcatheter aortic valve replacement; TNF‐α, tumor necrosis factor‐alpha; and vWF, von Willebrand factor. Created in BioRender. Ho, Y. (2025) https://BioRender.com/ojvruwm
Paper: Human Plasma in Calcific Aortic Valve Disease: Not Simply a Depot of Biomarkers. Yen‐Chun Ho, et al. J Am Heart Assoc. 2026 Mar 17;15(6). PMC13055760, F1
Pathway figure: Sources of biomarkers in the blood of patients with calcific aortic valve disease before and after valve replacement
